Pathways to the synthesis of lysergic acid amides and dihydrolysergic acid amides
Genetic Reprogramming of the Ergot Alkaloid Pathway of Metarhizium brunneum. Kyle A. Davis, et al. Appl Environ Microbiol. 2020 Oct;86(19):e01251-20. PMC7499049, FIG 1

Pathways to the synthesis of lysergic acid amides and dihydrolysergic acid amides. Both pathways begin with the same core set of genes (dmaW, easF, easE, easC, and easD) and branch at easA depending on the allele present in a species. The pathway branch to the right (with red labeling) leads to lysergic acid amides, as are found in M. brunneum (), with a further branch to ergopeptines (labeled in orange), as found in Claviceps purpurea and several Epichloë species (, , ). Red font is used to mark the carbons present in the D ring of ergoline nucleus. The pathway branch to the left (with blue labeling) leads to dihydroergot alkaloids as found naturally in C. africana () or in previously engineered strains of N. fumigata (, ). The dihydroergot alkaloid pathway features a further branch, shown in pink, that occurs in no natural species but whose formation is a subject of this paper. Double arrows represent multiple enzymatic steps. Enzymes with hypothesized roles are marked by parentheses. Trp, l-tryptophan; DMAPP, dimethylallylpyrophosphate.
